(6E)-8-oxogeraniol (cpd21456) in ModelSEED biochemistry

formula C10H16O2, charge 0, mass 168.0; SMILES C/C(C=O)=C\CC/C(C)=C/CO; InChIKey FRKZCCBKUZTFCA-TXFIJWAUSA-N

Synonyms: (2E,6E)-8-hydroxy-2,6-dimethylocta-2,6-dienal; (E,E)-8-hydroxy-2,6-dimethylocta-2,6-dienal; 10-oxogeraniol; trans,trans-8-hydroxy-2,6-dimethylocta-2,6-dienal

KEGG C20223; MetaCyc CPD-9976; ChEBI 64236

Formed in:
- NADP + 8-Hydroxygeraniol <=> NADPH + H+ + (6E)-8-oxogeraniol (rxn16768, EC 1.1.1.-, 1.1.1.324)
- NAD + 8-Hydroxygeraniol <=> NADH + H+ + (6E)-8-oxogeraniol (rxn54562)
Consumed in:
- NADP + (6E)-8-oxogeraniol <=> NADPH + H+ + 8-Oxogeranial (rxn16769, EC 1.1.1.-, 1.1.1.324)
- NAD + (6E)-8-oxogeraniol <=> NADH + H+ + 8-Oxogeranial (rxn36316, EC 1.1.1.71)